A compound

Properties:
- Formula: C50H72O2
- Exact mass: 704.5532
- Mol weight: 705.10

Reactions:
- Dimethylallyl diphosphate + Nonaflavuxanthin + Acceptor + H2O <=> this compound + Reduced acceptor + Diphosphate (R12284, EC 2.5.1.149)

Classification:
- Lipids > PR  Prenol lipids > PR01 Isoprenoids > PR0108 Polyterpenes

Name of this compound: Flavuxanthin
KEGG compound C22057

Cross-references:
- PubChem: 384585117
- LIPIDMAPS: LMPR01080027
